aerolysin
KEGG ortholog K29233
Symbol: aerA
